SYNGAP1 (synaptic Ras GTPase activating protein 1)
Signalling relations curated in SPIKE. Organism: Homo sapiens.

- Member of: RASGAPs (family)